Pathway: xylan degradation
Organism: Verticillium longisporum (Verticillium dahliae var. longisporum)

Class: Glycan degradation

Member: Ethylene-inducing xylanase 3, gene EIX3, UniProt A0A0G4KL96, EC 3.2.1.8
  Endohydrolysis of (1->4)-beta-D-xylosidic linkages in xylans.
  Function: Endo-1,4-beta-xylanase involved in the hydrolysis of xylan, a major structural heterogeneous polysaccharide found in plant biomass representing the second most abundant polysaccharide in the biosphere, after cellulose (By similarity). Exhibits immunity-inducing activity and induces cell death in Nicotiana benthamiana (PubMed:33205907).
  Evidence for the pathway: by sequence model
